# Cortisol synthesis and secretion - Homo sapiens (human)
KEGG pathway hsa04927
Organism: Homo sapiens (human) (Eukaryotes > Animals > Mammals > Primates)
Class: Organismal Systems > Endocrine system

Cortisol is the main endogenous glucocorticoid, which affects a plethora of physiological functions, e.g., lipid and glucose metabolism, metabolic homeostasis and adaptation to stress. Cortisol production is primarily regulated by corticotropin (ACTH) in zona fasciculata. The stimulatory effect of ACTH on cortisol synthesis depends on cAMP dependent signaling, but also involves membrane depolarization and increased cytosolic Ca2+. Each of cAMP and Ca2+ induces the expression of StAR, stimulating intramitochondrial cholesterol transfer, as well as the steroidogenic enzymes in the pathway from cholesterol to cortisol (e.g., CHE, CYP17A1, CYP11B1).

## Interactions and regulation
* Key: -> activation, -| inhibition, => induced expression, =| repressed expression, --- binding, -+- dissociation, ..> indirect effect, -/- lost interaction, ... state change.
* MC2R --- MRAP
* POMC -> MC2R
* MC2R -> GNAS
* GNAS -> ADCY1 group (ADCY1, ADCY2, ADCY3, ADCY5, ADCY6, ADCY7, ADCY8, ADCY9, ADCY4)
* ADCY1 group -> 3',5'-Cyclic AMP
* 3',5'-Cyclic AMP -> PRKACA/PRKACB/PRKACG
* PRKACA/PRKACB/PRKACG -| KCNK2
* PRKACA/PRKACB/PRKACG -> NR5A1; NR4A1; SP1; PBX1; CREB3 group (CREB3, CREB1, ATF2, ATF6B, CREB3L4, ATF4, CREB3L2, CREB3L3, CREB3L1, CREB5)
* NR5A1 => CYP11B1; CYP17A1; STAR; NCEH1
* KCNK2 -> CACNA1I/CACNA1H/CACNA1G (indirect effect)
* CREB3 group => STAR; CYP11B1; CYP17A1; NCEH1
* PBX1 => CYP11B1; CYP17A1; STAR; NCEH1
* SP1 => CYP11B1; CYP17A1; STAR; NCEH1
* NR4A1 => CYP11B1; CYP17A1; STAR; NCEH1
* AGT -> AGTR1
* AGTR1 -> GNA11/GNAQ
* GNA11/GNAQ -> PLCB1 group (PLCB1, PLCB2, PLCB3, PLCB4)
* GNA11/GNAQ -| KCNK2 (indirect effect)
* PLCB1 group -> D-myo-Inositol 1,4,5-trisphosphate
* D-myo-Inositol 1,4,5-trisphosphate -> ITPR1/ITPR2/ITPR3
* NR0B1 -| NR5A1
* Calcium cation -| KCNK2

## Genes
* CREB3 (10488): cAMP responsive element binding protein 3 [K09048]
* ADCY1 (107): adenylate cyclase 1 [K08041; EC 4.6.1.1]
* ADCY2 (108): adenylate cyclase 2 [K08042; EC 4.6.1.1]
* ADCY3 (109): adenylate cyclase 3 [K08043; EC 4.6.1.1]
* ADCY5 (111): adenylate cyclase 5 [K08045; EC 4.6.1.1]
* ADCY6 (112): adenylate cyclase 6 [K08046; EC 4.6.1.1]
* ADCY7 (113): adenylate cyclase 7 [K08047; EC 4.6.1.1]
* ADCY8 (114): adenylate cyclase 8 [K08048; EC 4.6.1.1]
* ADCY9 (115): adenylate cyclase 9 [K08049; EC 4.6.1.1]
* CREB1 (1385): cAMP responsive element binding protein 1 [K05870]
* ATF2 (1386): activating transcription factor 2 [K04450]
* ATF6B (1388): activating transcription factor 6 beta [K09049]
* CREB3L4 (148327): cAMP responsive element binding protein 3 like 4 [K09048]
* CYP11A1 (1583): cytochrome P450 family 11 subfamily A member 1 [K00498; EC 1.14.15.6]
* CYP11B1 (1584): cytochrome P450 family 11 subfamily B member 1 [K00497; EC 1.14.15.4]
* CYP17A1 (1586): cytochrome P450 family 17 subfamily A member 1 [K00512; EC 1.14.14.19, 1.14.14.32]
* CYP21A2 (1589): cytochrome P450 family 21 subfamily A member 2 [K00513; EC 1.14.14.16]
* AGT (183): angiotensinogen [K09821]
* AGTR1 (185): angiotensin II receptor type 1 [K04166]
* NR0B1 (190): nuclear receptor subfamily 0 group B member 1 [K08562]
* ADCY4 (196883): adenylate cyclase 4 [K08044; EC 4.6.1.1]
* PLCB1 (23236): phospholipase C beta 1 [K05858; EC 3.1.4.11]
* NR5A1 (2516): nuclear receptor subfamily 5 group A member 1 [K08560]
* GNA11 (2767): G protein subunit alpha 11 [K04635]
* GNAQ (2776): G protein subunit alpha q [K04634]
* GNAS (2778): GNAS complex locus [K04632]
* NR4A1 (3164): nuclear receptor subfamily 4 group A member 1 [K04465]
* HSD3B1 (3283): hydroxy-delta-5-steroid dehydrogenase, 3 beta- and steroid delta-isomerase 1 [K00070; EC 1.1.1.145, 5.3.3.1]
* HSD3B2 (3284): hydroxy-delta-5-steroid dehydrogenase, 3 beta- and steroid delta-isomerase 2 [K00070; EC 1.1.1.145, 5.3.3.1]
* ITPR1 (3708): inositol 1,4,5-trisphosphate receptor type 1 [K04958]
* ITPR2 (3709): inositol 1,4,5-trisphosphate receptor type 2 [K04959]
* ITPR3 (3710): inositol 1,4,5-trisphosphate receptor type 3 [K04960]
* KCNA4 (3739): potassium voltage-gated channel subfamily A member 4 [K04877]
* KCNK2 (3776): potassium two pore domain channel subfamily K member 2 [K04913]
* KCNK3 (3777): potassium two pore domain channel subfamily K member 3 [K04914]
* LDLR (3949): low density lipoprotein receptor [K12473]
* MC2R (4158): melanocortin 2 receptor [K04200]
* ATF4 (468): activating transcription factor 4 [K04374]
* PBX1 (5087): PBX homeobox 1 [K09355]
* PDE8A (5151): phosphodiesterase 8A [K18437; EC 3.1.4.53]
* PLCB2 (5330): phospholipase C beta 2 [K05858; EC 3.1.4.11]
* PLCB3 (5331): phospholipase C beta 3 [K05858; EC 3.1.4.11]
* PLCB4 (5332): phospholipase C beta 4 [K05858; EC 3.1.4.11]
* POMC (5443): proopiomelanocortin [K05228]
* PRKACA (5566): protein kinase cAMP-activated catalytic subunit alpha [K04345; EC 2.7.11.11]
* PRKACB (5567): protein kinase cAMP-activated catalytic subunit beta [K04345; EC 2.7.11.11]
* PRKACG (5568): protein kinase cAMP-activated catalytic subunit gamma [K04345; EC 2.7.11.11]
* MRAP (56246): melanocortin 2 receptor accessory protein [K22398]
* NCEH1 (57552): neutral cholesterol ester hydrolase 1 [K14349; EC 3.1.1.-]
* CREB3L2 (64764): cAMP responsive element binding protein 3 like 2 [K09048]
* SP1 (6667): Sp1 transcription factor [K04684]
* STAR (6770): steroidogenic acute regulatory protein [K16931]
* CACNA1C (775): calcium voltage-gated channel subunit alpha1 C [K04850]
* CACNA1D (776): calcium voltage-gated channel subunit alpha1 D [K04851]
* CACNA1F (778): calcium voltage-gated channel subunit alpha1 F [K04853]
* CACNA1S (779): calcium voltage-gated channel subunit alpha1 S [K04857]
* CREB3L3 (84699): cAMP responsive element binding protein 3 like 3 [K09048]
* ORAI1 (84876): ORAI calcium release-activated calcium modulator 1 [K16056]
* PDE8B (8622): phosphodiesterase 8B [K18437; EC 3.1.4.53]
* CACNA1I (8911): calcium voltage-gated channel subunit alpha1 I [K04856]
* CACNA1H (8912): calcium voltage-gated channel subunit alpha1 H [K04855]
* CACNA1G (8913): calcium voltage-gated channel subunit alpha1 G [K04854]
* CREB3L1 (90993): cAMP responsive element binding protein 3 like 1 [K09048]
* SCARB1 (949): scavenger receptor class B member 1 [K13885]
* CREB5 (9586): cAMP responsive element binding protein 5 [K09047]

## Compounds on the reference map, across all species
AMP; Calcium cation; Cholesterol; Potassium cation; Progesterone; 3',5'-Cyclic AMP; Cortisol; 17alpha-Hydroxyprogesterone; D-myo-Inositol 1,4,5-trisphosphate; Pregnenolone; 17alpha-Hydroxypregnenolone; 11-Deoxycortisol

## Network elements
* ACTH-cortisol signaling pathway (N00297): ACTH -> (MC2R+MRAP) -> GNAS -> ADCY -> cAMP -> PKA -> (NR5A1,NR4A1,SP1,PBX1,CREB) => (STAR,CYP11B1) -> Cortisol
* SF-1-mediated transcription (N00306): NR0B1 -| NR5A1 => (CYP11B1,CYP17A1)

## Drugs
* Corticotropin (USP/INN); Cosyntropin (USP); Tetracosactide acetate (JAN); Corticotropin zinc hydroxide; Seractide acetate (USAN); Corticotropin, repository (USP); Alsactide (INN); Giractide acetate (JAN); Giractide (INN); Levoketoconazole (USAN/INN); Atumelnant (USAN/INN); Atumelnant maleate (USAN)

## Related pathways
* Steroid hormone biosynthesis; Calcium signaling pathway; cAMP signaling pathway; Aldosterone-regulated sodium reabsorption

## References
* Gallo-Payet N and Battista MC. Steroidogenesis-adrenal cell signal transduction. Compr Physiol 4:889-964 (2014) doi:10.1002/cphy.c130050
* Enyeart JJ. Biochemical and Ionic signaling mechanisms for ACTH-stimulated cortisol production. Vitam Horm 70:265-79 (2005) doi:10.1016/S0083-6729(05)70008-X
* Bandulik S et al. Two-pore domain potassium channels in the adrenal cortex. Pflugers Arch 467:1027-42 (2015) doi:10.1007/s00424-014-1628-6
* Liu H et al. Angiotensin II inhibits native bTREK-1 K+ channels through a PLC-, kinase C-, and PIP2-independent pathway requiring ATP hydrolysis. Am J Physiol Cell Physiol 293:C682-95 (2007) doi:10.1152/ajpcell.00087.2007
* Enyeart JJ et al. Angiotensin II inhibits bTREK-1 K+ channels in adrenocortical cells by separate Ca2+- and ATP hydrolysis-dependent mechanisms. J Biol Chem 280:30814-28 (2005) doi:10.1074/jbc.M504283200
* Shen WJ et al. ACTH Regulation of Adrenal SR-B1. Front Endocrinol (Lausanne) 7:42 (2016) doi:10.3389/fendo.2016.00042
* Ruggiero C and Lalli E. Impact of ACTH Signaling on Transcriptional Regulation of Steroidogenic Genes. Front Endocrinol (Lausanne) 7:24 (2016) doi:10.3389/fendo.2016.00024
* Margioris AN and Tsatsanis C. ACTH Action on the Adrenals Endotext (2000)
* Spiga F and Lightman SL. Dynamics of adrenal glucocorticoid steroidogenesis in health and disease. Mol Cell Endocrinol 408:227-34 (2015) doi:10.1016/j.mce.2015.02.005
* Tsai LC and Beavo JA. The roles of cyclic nucleotide phosphodiesterases (PDEs) in steroidogenesis. Curr Opin Pharmacol 11:670-5 (2011) doi:10.1016/j.coph.2011.09.003
* Odermatt A et al. Disruption of steroidogenesis: Cell models for mechanistic investigations and as screening tools. J Steroid Biochem Mol Biol 158:9-21 (2016) doi:10.1016/j.jsbmb.2016.01.009
* Manna PR et al. Role of the steroidogenic acute regulatory protein in health and disease. Endocrine 51:7-21 (2016) doi:10.1007/s12020-015-0715-6
* Jackson DS et al. Melanocortin receptor accessory proteins in adrenal disease and obesity. Front Neurosci 9:213 (2015) doi:10.3389/fnins.2015.00213
* Cerda-Reverter JM et al. Involvement of melanocortin receptor accessory proteins (MRAPs) in the function of melanocortin receptors. Gen Comp Endocrinol 188:133-6 (2013) doi:10.1016/j.ygcen.2013.01.017
* Enyeart JJ and Enyeart JA. Ca2+ and K+ channels of normal human adrenal zona fasciculata cells: properties and modulation by ACTH and AngII. J Gen Physiol 142:137-55 (2013) doi:10.1085/jgp.201310964
* Midzak A and Papadopoulos V. Adrenal Mitochondria and Steroidogenesis: From Individual Proteins to Functional Protein Assemblies. Front Endocrinol (Lausanne) 7:106 (2016) doi:10.3389/fendo.2016.00106
* Calebiro D et al. cAMP signaling in cortisol-producing adrenal adenoma. Eur J Endocrinol 173:M99-106 (2015) doi:10.1530/EJE-15-0353
* Turcu AF and Auchus RJ. Adrenal steroidogenesis and congenital adrenal hyperplasia. Endocrinol Metab Clin North Am 44:275-96 (2015) doi:10.1016/j.ecl.2015.02.002
